Fin regeneration enabled by ddx52 Drer
GO-CAM causal activity model. Organism: Danio rerio.
Gene products: ddx52

Activities:
1. activity of ddx52 [PMID 34323273]
   is causally upstream of or within positive regulation of ribosomal protein gene transcription by RNA polymerase II [PMID 34323273]
2. activity of ddx52 [PMID 34323273]
   is causally upstream of or within regulation of growth [PMID 34323273]
3. activity of ddx52 [PMID 34323273]
   is causally upstream of or within fin regeneration [PMID 34323273]